Organism: Homo sapiens

Regulation collected from pathway and interaction resources:
1. Signalling regulators without a cited paper, each acts on [this gene product]: CDK1, CDK2 [HPRD, PhosphoSite, iPTMnet, phosphoELM]
2. Phosphorylation at Thr301 by CDK2 [PhosphoSite]
3. Phosphorylation at Ser303 by CDK2 [HPRD, PhosphoSite, phosphoELM]
4. Phosphorylation at Ser304 by CDK1 [HPRD, PhosphoSite, phosphoELM]; CDK2 [HPRD, PhosphoSite, phosphoELM]
5. Binding partners, no direction known: CIC [HPRD, SPIKE; PMID 16713569]; SKIL [HPRD, SPIKE; PMID 15231748, 16713569]

Intercellular roles and location: intracellular

Target: PYCR2
Identifier: Q96C36
Protein name: Pyrroline-5-carboxylate reductase 2